CTP biosynthesis via de novo pathway in Magnetococcus marinus (strain ATCC BAA-1437 / JCM 17883 / MC-1)

Class: Pyrimidine metabolism

Sub-pathway: UDP from UMP (UMPK route)
Step 1 of 1: Uridylate kinase, gene pyrH (Mmc1_1842), UniProt A0L8Q7, EC 2.7.4.22
  UMP + ATP = UDP + ADP [RHEA:24400]
  Regulation: Inhibited by UTP.
  Location: Cytoplasm
  Function: Catalyzes the reversible phosphorylation of UMP to UDP.
  Evidence for the pathway: by sequence model
